Type: phenotype
Organism: Homo sapiens

Curated causal relations that act on it:
NPFFR2 (Neuropeptide FF receptor 2) up-regulates [this phenotype] (indirect).
  Evidence (PMID 36497331; Homo sapiens, hepatoma cell): NPFFR2 Increases Invasiveness and Migration in HCC Cancer Cells

CD82 (CD82 antigen) down-regulates [this phenotype] (indirect).
  Evidence (PMID 16488391; Homo sapiens, NCI-H1299 cell): This result indicated that the enhanced expression of KAI1/CD82 in the H1299 cells was associated with a reduced invasive ability of the cancer cells.

GNAI1 (Guanine nucleotide-binding protein G(i) subunit alpha-1) down-regulates [this phenotype].
  Evidence (PMID 23691483; Homo sapiens, SNU-387 cell): Taken together, these observations indicate that GNAI1 is a negative regulator of HCC migration and invasion, similar to its family member GNAI2.

GNAI2 (Guanine nucleotide-binding protein G(i) subunit alpha-2) down-regulates [this phenotype].
  Evidence (PMID 20054866; Homo sapiens, HuH-7 cell): GNAI2 can significantly inhibit HCC cell migration and invasion

SPRY4 (Protein sprouty homolog 4) down-regulates [this phenotype] (indirect).
  Evidence (PMID 20501643; Homo sapiens, NCI-H157 cell): Re-expression of Spry4 inhibits migration and invasion in NSCLC cells.

Regulated entity: Cell_invasion
Identifier: SIGNOR-PH226